YML040W (SGD:S000004504)
GO-CAM causal activity model. Organism: Saccharomyces cerevisiae S288C.

Annotated activities:
- YML040W has RNA binding [PMID 9582191]
- YML040W acts in retrotransposition [PMID 9582191]
Other statements:
- YML040W (located in retrotransposon nucleocapsid) [PMID 9582191]